Organism: Homo sapiens
Category: Metabolite Pathway / Drug Action

## Compounds and other labels in the diagram
Dicyclomine

Pathway: Dicyclomine Drug Metabolism Action Pathway (SMP0143243)